Organism: Oceanobacillus iheyensis (strain DSM 14371 / CIP 107618 / JCM 11309 / KCTC 3954 / HTE831)

Sub-pathway: CoA from (R)-pantothenate
Step 1 of 5: Type II pantothenate kinase, gene coaW (OB2682), UniProt Q8EN08, EC 2.7.1.33
  (R)-pantothenate + ATP = (R)-4'-phosphopantothenate + ADP + H(+) [RHEA:16373]
  Location: Cytoplasm
  Evidence for the pathway: by sequence model
Step 1 of 5: Type III pantothenate kinase, gene coaX (OB0081), UniProt Q8EU15, EC 2.7.1.33
  (R)-pantothenate + ATP = (R)-4'-phosphopantothenate + ADP + H(+) [RHEA:16373]
  Cofactors: NH4(+), K(+)
  Location: Cytoplasm
  Evidence for the pathway: by sequence model
Step 4 of 5: Phosphopantetheine adenylyltransferase, gene coaD (OB1451), UniProt Q8ER64, EC 2.7.7.3
  (R)-4'-phosphopantetheine + ATP + H(+) = 3'-dephospho-CoA + diphosphate [RHEA:19801]
  Cofactors: Mg(2+)
  Location: Cytoplasm
  Evidence for the pathway: by sequence model
Step 5 of 5: Dephospho-CoA kinase, gene coaE (OB2161), UniProt Q8EPE7, EC 2.7.1.24
  3'-dephospho-CoA + ATP = ADP + CoA + H(+) [RHEA:18245]
  Location: Cytoplasm
  Function: Catalyzes the phosphorylation of the 3'-hydroxyl group of dephosphocoenzyme A to form coenzyme A.
  Evidence for the pathway: by sequence model

Pathway: coenzyme A biosynthesis (cofactor biosynthesis) in Oceanobacillus iheyensis (strain DSM 14371 / CIP 107618 / JCM 11309 / KCTC 3954 / HTE831).
